Type: peptide

Targets:
1. GAL2 receptor [GALR2] (agonist; human; PMID 24517231)
2. GAL3 receptor [GALR3] (agonist; human; PMID 24517231)

Ligand: [125I]spexin-1